SPRY4: pathway-derived functional interactions
Reactome functional interaction network. Organism: Homo sapiens.

- SPRY4 acts on [activation] PTPRC.
- SPRY4 inhibits (-) [inhibition] CBL, HRAS.
- SPRY4 inhibits (-) and is acted on by [activation, inhibition] CSK, EGF, GRB2, JAK2, SHC1.